Organism: Homo sapiens
Category: Metabolite Pathway / Metabolic

Description
Pirtobrutinib is a drug that is not metabolized by the human body as determined by current research and biotransformer analysis. Pirtobrutinib passes through the liver and is then excreted from the body mainly through the kidney.

Proteins
Solute carrier organic anion transporter family member 1B1 (SLCO1B1, Q9Y6L6)

Compounds and other labels in the diagram
Liver

References
PMID 29126136, PMID 10358072, PMID 10601278, PMID 10644574

Pathway: Pirtobrutinib Drug Metabolism (SMP0130877, PW132545)